MNXR171081: reaction in the MetaNetX namespace

Reaction: 4 diphosphate + cyclic tetraadenylate = 4 ATP
Mass and charge balanced.
Compounds:
- diphosphate (MNXM11; chebi:33019), HO7P2, charge -3, SMILES [H]OP(=O)([O-])OP(=O)([O-])[O-]
- cyclic tetraadenylate (MNXM746729; chebi:142457), C40H44N20O24P4, charge -4, SMILES NC1=NC=NC2=C1N=CN2[C@@H]1O[C@@H]2COP(=O)([O-])O[C@H]3[C@@H](O)[C@H](N4C=NC5=C4N=CN=C5N)O[C@@H]3COP(=O)([O-])O[C@H]3[C@@H](O)[C@H](N4C=NC5=C4N=CN=C5N)O[C@@H]3COP(=O)([O-])O[C@H]3[C@@H](O)[C@H](N4C=NC5=C4N=CN=C5N)O[C@@H]3COP(=O)([O-])O[C@H]2[C@H]1O
- ATP (MNXM3; chebi:30616), C10H12N5O13P3, charge -4, SMILES NC1=NC=NC2=C1N=CN2[C@@H]1O[C@H](COP(=O)([O-])OP(=O)([O-])OP(=O)([O-])[O-])[C@@H](O)[C@H]1O

The same reaction in each source database:
- Rhea 58280: 4 ATP = cyclic tetraadenylate + 4 diphosphate
